MNXR165401: plasmalogen synthase

Reaction: a 1-O-(1Z-alkenyl)-2-acyl-sn-glycero-3-phosphocholine (MNXM1107269) + CoA (MNXM727276) = a 1-O-(1Z-alkenyl)-sn-glycero-3-phosphocholine (MNXM1107884) + an acyl-CoA (MNXM729257)
Not balanced or not checked.
Compounds:
- a 1-O-(1Z-alkenyl)-2-acyl-sn-glycero-3-phosphocholine (MNXM1107269; chebi:77286), C11H20NO7P*2, charge 0, SMILES [*]/C=C\OC[C@H](COP(=O)([O-])OCC[N+](C)(C)C)OC([*])=O
- CoA (MNXM727276; chebi:57287), C21H32N7O16P3S, charge -4, SMILES CC(C)(COP(=O)([O-])OP(=O)([O-])OC[C@H]1O[C@@H](N2C=NC3=C2N=CN=C3N)[C@H](O)[C@@H]1OP(=O)([O-])[O-])[C@@H](O)C(=O)NCCC(=O)NCCS
- a 1-O-(1Z-alkenyl)-sn-glycero-3-phosphocholine (MNXM1107884; chebi:77287), C10H21NO6P*, charge 0, SMILES [*]/C=C\OC[C@@H](O)COP(=O)([O-])OCC[N+](C)(C)C
- an acyl-CoA (MNXM729257; chebi:58342), C22H31N7O17P3S*, charge -4, SMILES [*]C(=O)SCCNC(=O)CCNC(=O)[C@H](O)C(C)(C)COP(=O)([O-])OP(=O)([O-])OC[C@H]1O[C@@H](N2C=NC3=C2N=CN=C3N)[C@H](O)[C@@H]1OP(=O)([O-])[O-]
EC numbers: 2.3.1.25 (plasmalogen synthase)

The same reaction in each source database:
- Rhea 10344: a 1-O-(1Z-alkenyl)-sn-glycero-3-phosphocholine + an acyl-CoA = a 1-O-(1Z-alkenyl)-2-acyl-sn-glycero-3-phosphocholine + CoA
